One subsystem of iAM_Pv461, a genome-scale metabolic model of Plasmodium vivax Sal-1: 14 reactions and 13 genes.
The model file names no subsystems; reactions are grouped by the subsystem or pathway that their identifiers have in BiGG, VMH, KEGG or MetaCyc, so a group may be only a fragment of its pathway.

1. Aspartate carbamoyltransferase, EC 2.1.3.2
   L-Aspartate + Carbamoyl phosphate => N-Carbamoyl-L-aspartate + H+ + Phosphate  (cytosol)
   Genes: PVX_083135

2. Dihydroorotase, EC 3.5.2.3
   (S)-Dihydroorotate + H2O <=> N-Carbamoyl-L-aspartate + H+  (cytosol)
   Genes: PVX_116830

3. CTP synthase (glutamine), EC 6.3.4.2
   ATP + L-Glutamine + H2O + UTP => ADP + CTP + L-Glutamate + 2 H+ + Phosphate  (cytosol)
   Genes: PVX_085940

4. Orotidine-5'-phosphate decarboxylase, EC 4.1.1.23
   H+ + Orotidine 5'-phosphate => CO2 + UMP  (cytosol)
   Genes: PVX_080605 or PVX_111555

5. Orotate phosphoribosyltransferase, EC 2.4.2.10
   Orotidine 5'-phosphate + Diphosphate <=> Orotate + 5-Phospho-alpha-D-ribose 1-diphosphate  (cytosol)
   Genes: PVX_080605 or PVX_111555

6. 3  5  cyclic nucleotide phosphodiesterase, EC 3.1.4.17
   3 5 Cyclic dAMP + H2O => DAMP + H+  (cytosol)
   Genes: PVX_122890 or PVX_116945 or PVX_100900

7. 3  5  cyclic nucleotide phosphodiesterase
   3 5 Cyclic IMP + H2O => H+ + IMP  (cytosol)
   Genes: PVX_122890 or PVX_116945 or PVX_100900

8. IMP dehydrogenase, EC 1.1.1.205
   H2O + IMP + NAD+ => H+ + NADH + Xanthosine 5'-phosphate  (cytosol)
   Genes: PVX_099455

9. GMP synthase, EC 6.3.5.2
   ATP + L-Glutamine + H2O + Xanthosine 5'-phosphate => AMP + L-Glutamate + GMP + 2 H+ + Diphosphate  (cytosol)
   Genes: PVX_094850

10. Adenylosuccinate synthase, EC 6.3.4.4
   L-Aspartate + GTP + IMP => N6-(1,2-Dicarboxyethyl)-AMP + GDP + 2 H+ + Phosphate  (cytosol)
   Genes: PVX_114710

11. Adenylsuccinate lyase, EC 4.3.2.2
   N6-(1,2-Dicarboxyethyl)-AMP <=> AMP + Fumarate  (cytosol)
   Genes: PVX_003765

12. Adenylosuccinate lyase, EC 4.3.2.2
   (S)-2-[5-Amino-1-(5-phospho-D-ribosyl)imidazole-4-carboxamido]succinate <=> 5-Amino-1-(5-Phospho-D-ribosyl)imidazole-4-carboxamide + Fumarate  (cytosol)
   Genes: PVX_003765

13. 3  5  cyclic nucleotide phosphodiesterase
   3 5 Cyclic CMP + H2O => CMP + H+  (cytosol)
   Genes: PVX_122890 or PVX_116945 or PVX_100900

14. YUMP synthetase
   Alpha-D-Ribose 5-phosphate + Uracil <=> H2O + Pseudouridine 5 phosphate  (cytosol)
   Genes: PVX_001765

Subsystem: Purine and Pyrimidine Biosynthesis